Kinetic measurements of one enzymatic reaction
Bacillus subtilis: aldehyde dehydrogenase (NAD+) (EC 1.2.1.3), gucD (P42236). Source: alpha-ketoglutaric semialdehyde dehydrogenase isozymes involved in metabolic pathways of D-glucarate, D-galactarate, and hydroxy-L-proline. Molecular and metabolic convergent evolution (PMID 17202142).
  - forward direction; rate law Michaelis-Menten; recombinant; pH 7.2, 25 °C; Vmax 2.233e-05 ± 1.333e-06 katal g^-1, concentration(NADP+) 0.0015 M, Km(Pentanal) 0.000145 ± 1.2e-05 M, concentration(Pentanal) 1e-05 to 0.0005 M, kcat 2.1 ± 0.13 s^-1, kcat/Km(Pentanal) 1.45e+04 ± 300 M^-1 s^-1
Escherichia coli: aminobutyraldehyde dehydrogenase (EC 1.2.1.19), patD (P77674). Source: Crystal structure and kinetics identify Escherichia coli YdcW gene product as a medium-chain aldehyde dehydrogenase (PMID 15381418).
  - forward direction; recombinant; pH 7.7, 22 °C; Vmax 0.5 ± 0.05 s^-1, concentration(unknown compound) 5e-07 to 1e-06 M, concentration(NADP+) 0.0005 M, Km(Pentanal) 0.0041 ± 0.0008 M, Vmax/Km(Pentanal) 108.3 M^-1 s^-1, concentration(Pentanal) 0 to 0.1 M
  - forward direction; recombinant; pH 7.7, 22 °C; concentration(unknown compound) 5e-07 to 1e-06 M, Vmax 0.3833 ± 0.05 s^-1, concentration(NADP+) 0.0005 M, Km(Pentanal) 0.0026 ± 0.0007 M, concentration(Pentanal) 0 to 0.1 M
  - forward direction; recombinant; pH 7.7, 22 °C; Vmax 0.3833 ± 0.01667 s^-1, concentration(unknown compound) 5e-07 to 1e-06 M, concentration(Pentanal) 0 to 0.1 M, concentration(NADP+) 0.0005 M, Km(Pentanal) 0.002 ± 0.0002 M
  - forward direction; recombinant; pH 7.7, 22 °C; Km(NADP+) 0.00027 ± 1e-05 M, concentration(Pentanal) 0.009 M, Vmax 0.2833 ± 0.006667 s^-1, concentration(NADP+) 0 to 0.001 M, concentration(unknown compound) 5e-07 to 1e-06 M

Reaction: H2O + NADP+ + Pentanal <-> H+ + NADPH + Pentanoate (SABIO-RK)
MetaNetX Reaction: MNXR130275